Regulon: NsrR regulon
Species: Acinetobacter sp. ADP1
Database: RegPrecise 3
Biological process: Nitrosative stress response
Effector: Nitric oxide
Regulator family: Rrf2
Regulator locus tag: ACIAD3227
Regulog: NsrR - Moraxellaceae
Regulator type: Transcription factor
Regulation mode: repressor
Size: 2 genes in 1 operons
Method: comparative genomics reconstruction; positions are relative to the first gene's start codon

Regulated operons:
Operon hmp-nsrR
  Sites: AGATGCATTGCAAATACATCT at -72 (score 6.4); AAATGTATTTTGAATATATCT at -47 (score 5.4)
  hmp (ACIAD3226): Flavohemoprotein (Hemoglobin-like protein) (Flavohemoglobin) (Nitric oxide dioxygenase) (EC 1.14.12.17)
  nsrR (ACIAD3227): Nitrite-sensitive transcriptional repressor NsrR
